Organism: Escherichia coli O8 (strain IAI1)

Sub-pathway: glutathione from L-cysteine and L-glutamate
Step 1 of 2: Glutamate--cysteine ligase, gene gshA (ECIAI1_2783), UniProt B7M9D0, EC 6.3.2.2
  L-cysteine + L-glutamate + ATP = gamma-L-glutamyl-L-cysteine + ADP + phosphate + H(+) [RHEA:13285]
  Evidence for the pathway: by sequence model

Pathway: glutathione biosynthesis (sulfur metabolism) in Escherichia coli O8 (strain IAI1).
